# Inositol-pentakisphosphate 2-kinase (gene IPPK, UniProt Q9H8X2, HMDBP09441, locus 9q22.31); also called IPK1 homolog, Inositol-1,3,4,5,6-pentakisphosphate 2-kinase, Ins(1,3,4,5,6)P5 2-kinase, InsP5 2-kinase

Organism: Homo sapiens
Type: enzyme
EC: 2.7.1.158
Location: Nucleus; Cytoplasm
General function: Involved in ATP binding
Specific function: Phosphorylates Ins(1,3,4,5,6)P5 at position 2 to form Ins(1,2,3,4,5,6)P6 (InsP6 or phytate). InsP6 is involved in many processes such as mRNA export, non-homologous end-joining, endocytosis, ion channel regulation. It also protects cells from TNF-alpha-induced apoptosis.
Domains: Ins_P5_2-kin (PF06090)

## Reactions
Adenosine triphosphate + 1D-myo-inositol 1,3,4,5,6-pentakisphosphate = ADP+1D-myo-inositol hexakisphosphate (experimental data)
reaction R05202 (experimental data)

## Pathways
Inositol phosphate metabolism (map00562); Inositol Phosphate Metabolism (SMP00462); Inositol phosphate metabolism (map00562); Phosphatidylinositol signaling system (map04070)

## Associated metabolites
Adenosine triphosphate; ADP; myo-Inositol hexakisphosphate; myo-Inositol 1,3,4,5,6-pentakisphosphate

## Gene Ontology
Biological process: inositol phosphorylation
Cellular component: cytoplasm; nucleus; intracellular
Function: binding; catalytic activity; transferase activity; transferase activity, transferring phosphorus-containing groups; kinase activity; nucleoside binding; purine nucleoside binding; adenyl nucleotide binding; adenyl ribonucleotide binding; atp binding; inositol or phosphatidylinositol kinase activity; inositol pentakisphosphate 2-kinase activity
Molecular function: ATP binding; inositol pentakisphosphate 2-kinase activity

## References
PMID 14702039, PMID 15489334, PMID 15164053, PMID 12084730, PMID 15967797